MNXR103287: PSSA1 hs 18 2 18 2

Reaction: Pchol hs 18 2 18 2 + L-serine = Ps hs 18 2 18 2 + choline
Not balanced or not checked.
Compounds:
- Pchol hs 18 2 18 2 (MNXM147585; biggM:pchol_hs_18_2_18_2)
- L-serine (MNXM737787; chebi:33384), C3H7NO3, charge 0, SMILES [NH3+][C@@H](CO)C(=O)[O-]
- Ps hs 18 2 18 2 (MNXM148489; biggM:ps_hs_18_2_18_2)
- choline (MNXM90; chebi:15354), C5H14NO, charge 1, SMILES C[N+](C)(C)CCO

The same reaction in each source database:
- BiGG PSSA1_hs_18_2_18_2 (PSSA1 hs 18 2 18 2): L-Serine + Pchol hs 18 2 18 2[c] = Choline C5H14NO + Ps hs 18 2 18 2[c]
